Organism: Clostridium botulinum (strain Loch Maree / Type A3)

Member: N-acetylmuramic acid 6-phosphate etherase, gene murQ (CLK_0787), UniProt B1L0G9, EC 4.2.1.126
  N-acetyl-D-muramate 6-phosphate + H2O = N-acetyl-D-glucosamine 6-phosphate + (R)-lactate [RHEA:26410]
  Evidence for the pathway: by sequence model

Pathway: N-acetylmuramate degradation (amino-sugar metabolism) in Clostridium botulinum (strain Loch Maree / Type A3).
